Mechanisms of AR pathway activation in CRPC
The androgen/androgen receptor axis in prostate cancer. Eric Bluemn, et al. Curr Opin Oncol. ;24(3):251-257. PMC4161359, F1

Mechanisms of AR pathway activation in CRPC. 1) AR gene amplification. 2) Rb increases E2F1 activity and AR transcription. 3) Low AR activity leads to increased AR expression via an enhancer element. Increased AR transcriptional activity recruits LSD1 to exert negative feedback on this pathway. 4) mRNA splicing generates LBD-deficient AR variants. 5) Extra-testicular ligand production maintains AR transcriptional activity. 6) ARVs induce ligand-independent expression of ARGs. ARG* represents the differential transcription program activated by some ARVs. 7) AR cofactors, such as NCOA2, amplify the magnitude of AR signaling.

Possible Homo sapiens genes, matched automatically to the figure's text: AR, E2F1, NCOA2
